Protein: Slc43a2 (solute carrier family 43, member 2)
Species: Mus musculus
Database: PhosphoSitePlus regulatory sites
Protein type: Membrane protein, integral; Membrane protein, multi-pass; Transporter; Transporter, SLC family
UniProt: Q8CGA3

Modified sites with a known effect (1):
- S274 phosphorylation: TTVGRRLsVGSSMRT | domain MFS_1 | function: intracellular localization | PMID 32470053
